Oxygen (part 13 of 15)
Homo sapiens, Comparative Toxicogenomics Database, MeSH D010100

- [cobaltous chloride results in decreased abundance of Oxygen] which results in decreased histone H3-K9 trimethylation, in Cervix Uteri, Cell Line, Tumor (PMID 38727079)
- [cobaltous chloride results in decreased abundance of Oxygen] which results in decreased histone H3-K9 trimethylation, in HeLa Cells (PMID 38727079)
- KDM4A protein affects the reaction [[cobaltous chloride results in decreased abundance of Oxygen] which results in decreased histone H3-K9 trimethylation], in Cervix Uteri, Cell Line, Tumor (PMID 38727079)
- KDM4A protein affects the reaction [[cobaltous chloride results in decreased abundance of Oxygen] which results in decreased histone H3-K9 trimethylation], in HeLa Cells (PMID 38727079)
- 2-(4-morpholinyl)-8-phenyl-4H-1-benzopyran-4-one inhibits the reaction [voacangine inhibits the reaction [Oxygen deficiency results in decreased iron ion homeostasis]], in Brain, Hippocampus, Neurons, Cell Line (PMID 38666302)
- 2-(4-morpholinyl)-8-phenyl-4H-1-benzopyran-4-one promotes the reaction [Oxygen deficiency results in decreased iron ion homeostasis], in Brain, Hippocampus, Neurons, Cell Line (PMID 38666302)
- Oxygen deficiency affects iron ion homeostasis, in Lung, Cell Line, Tumor, Lysosomes (PMID 33969609)
- [Oxygen deficiency affects iron ion homeostasis] which results in decreased abundance of Iron, in Lung, Cell Line, Tumor, Lysosomes (PMID 33969609)
- Oxygen deficiency results in decreased iron ion homeostasis, in Brain, Hippocampus, Neurons, Cell Line (PMID 38666302)
- voacangine inhibits the reaction [Oxygen deficiency results in decreased iron ion homeostasis], in Brain, Hippocampus, Neurons, Cell Line (PMID 38666302)
- Oxygen deficiency inhibits the reaction [Diquat results in decreased lactate biosynthetic process], in Kidney Tubules, Proximal, Cell Line, Transformed (PMID 25536518)
- Oxygen deficiency promotes the reaction [adefovir dipivoxil results in decreased lactate biosynthetic process], in Kidney Tubules, Proximal, Cell Line, Transformed (PMID 25536518)
- Oxygen deficiency promotes the reaction [Ibandronic Acid results in decreased lactate biosynthetic process], in Kidney Tubules, Proximal, Cell Line, Transformed (PMID 25536518)
- Oxygen deficiency promotes the reaction [Zoledronic Acid results in decreased lactate biosynthetic process], in Kidney Tubules, Proximal, Cell Line, Transformed (PMID 25536518)
- Oxygen deficiency results in increased lactate biosynthetic process, in Kidney Tubules, Proximal, Cell Line, Transformed (PMID 25536518)
- bruceine D affects the reaction [[Oxygen deficiency affects lactate metabolic process] which affects the abundance of Lactic Acid], in Hep G2 Cells, Intracellular Space (PMID 34900531)
- bruceine D affects the reaction [[Oxygen deficiency affects lactate metabolic process] which affects the abundance of Lactic Acid], in Hepatocytes, Cell Line, Tumor, Intracellular Space (PMID 34900531)
- bruceine D affects the reaction [[Oxygen deficiency affects lactate metabolic process] which affects the transport of Lactic Acid], in Hep G2 Cells, Extracellular Fluid (PMID 34900531)
- bruceine D affects the reaction [[Oxygen deficiency affects lactate metabolic process] which affects the transport of Lactic Acid], in Hepatocytes, Cell Line, Tumor, Extracellular Fluid (PMID 34900531)
- CTNNBIP1 protein affects the reaction [bruceine D affects the reaction [[Oxygen deficiency affects lactate metabolic process] which affects the abundance of Lactic Acid]], in Hepatocytes, Cell Line, Tumor, Intracellular Space (PMID 34900531)
- CTNNBIP1 protein affects the reaction [bruceine D affects the reaction [[Oxygen deficiency affects lactate metabolic process] which affects the abundance of Lactic Acid]], in Hep G2 Cells, Intracellular Space (PMID 34900531)
- CTNNBIP1 protein affects the reaction [bruceine D affects the reaction [[Oxygen deficiency affects lactate metabolic process] which affects the transport of Lactic Acid]], in Hepatocytes, Cell Line, Tumor, Extracellular Fluid (PMID 34900531)
- CTNNBIP1 protein affects the reaction [bruceine D affects the reaction [[Oxygen deficiency affects lactate metabolic process] which affects the transport of Lactic Acid]], in Hep G2 Cells, Extracellular Fluid (PMID 34900531)
- Oxygen deficiency affects lactate metabolic process, in Hep G2 Cells (PMID 34900531)
- Oxygen deficiency affects lactate metabolic process, in Hepatocytes, Cell Line, Tumor (PMID 34900531)
- [Oxygen deficiency affects lactate metabolic process] which affects the abundance of Lactic Acid, in Hep G2 Cells, Intracellular Space (PMID 34900531)
- [Oxygen deficiency affects lactate metabolic process] which affects the abundance of Lactic Acid, in Hepatocytes, Cell Line, Tumor, Intracellular Space (PMID 34900531)
- [Oxygen deficiency affects lactate metabolic process] which affects the transport of Lactic Acid, in Hep G2 Cells, Extracellular Fluid (PMID 34900531)
- [Oxygen deficiency affects lactate metabolic process] which affects the transport of Lactic Acid, in Hepatocytes, Cell Line, Tumor, Extracellular Fluid (PMID 34900531)
- Oxygen deficiency results in increased lactic acid secretion, in Mammary Glands, Human, Cell Line, Tumor (PMID 25086087)
- etomoxir inhibits the reaction [Oxygen inhibits the reaction [Oxygen deficiency results in increased lipid biosynthetic process]], in Prostate, Cell Line, Tumor, Extracellular Vesicles (PMID 26087400)
- Oxygen deficiency results in increased lipid biosynthetic process, in Prostate, Cell Line, Tumor (PMID 26087400)
- Oxygen inhibits the reaction [Oxygen deficiency results in increased lipid biosynthetic process], in Prostate, Cell Line, Tumor, Extracellular Vesicles (PMID 26087400)
- cyclopamine inhibits the reaction [SHH protein inhibits the reaction [[Oxygen deficiency co-treated with Glucose deficiency] results in increased lipid catabolic process]], in Kidney Tubules, Epithelial Cells, Cells, Cultured (PMID 27481074)
- SHH protein inhibits the reaction [[Oxygen deficiency co-treated with Glucose deficiency] results in increased lipid catabolic process], in Kidney Tubules, Epithelial Cells, Cells, Cultured (PMID 27481074)
- [FV-429 compound co-treated with Paclitaxel] inhibits the reaction [Oxygen deficiency results in increased lipid droplet formation], in A549 Cells (PMID 34648812)
- [FV-429 compound co-treated with Paclitaxel] inhibits the reaction [Oxygen deficiency results in increased lipid droplet formation], in Lung, Cell Line, Tumor (PMID 34648812)
- Oxygen deficiency results in increased lipid droplet formation, in A549 Cells (PMID 34648812)
- Oxygen deficiency results in increased lipid droplet formation, in Lung, Cell Line, Tumor (PMID 34648812)
- ALKBH5 protein promotes the reaction [[Oxygen deficiency co-treated with Oxygen] results in increased lipid oxidation], in Trophoblasts, Cell Line, Transformed (PMID 34995009)
- ALKBH5 protein promotes the reaction [[[Oxygen deficiency co-treated with Oxygen] results in increased lipid oxidation] which results in increased abundance of Malondialdehyde], in Trophoblasts, Cell Line, Transformed (PMID 34995009)
- [cobaltous chloride results in decreased abundance of Oxygen] inhibits the reaction [[erastin results in increased lipid oxidation] which results in increased abundance of Malondialdehyde], in HeLa Cells (PMID 38727079)
- [cobaltous chloride results in increased abundance of Oxygen] inhibits the reaction [[erastin results in increased lipid oxidation] which results in increased abundance of Malondialdehyde], in Cervix Uteri, Cell Line, Tumor (PMID 38727079)
- diallyl trisulfide inhibits the reaction [[Oxygen deficiency co-treated with Oxygen] results in increased lipid oxidation], in Chorionic Villi, Arteries (PMID 28157488)
- diallyl trisulfide inhibits the reaction [[[Oxygen deficiency co-treated with Oxygen] results in increased lipid oxidation] which results in increased abundance of 4-hydroxy-2-nonenal], in Chorionic Villi, Arteries (PMID 28157488)
- ferrostatin-1 affects the reaction [KDM4A protein affects the reaction [[cobaltous chloride results in decreased abundance of Oxygen] inhibits the reaction [[erastin results in increased lipid oxidation] which results in increased abundance of Malondialdehyde]]], in HeLa Cells (PMID 38727079)
- ferrostatin-1 affects the reaction [KDM4A protein affects the reaction [[cobaltous chloride results in decreased abundance of Oxygen] inhibits the reaction [[erastin results in increased lipid oxidation] which results in increased abundance of Malondialdehyde]]], in Cervix Uteri, Cell Line, Tumor (PMID 38727079)
- ferrostatin-1 promotes the reaction [[cobaltous chloride results in decreased abundance of Oxygen] inhibits the reaction [[erastin results in increased lipid oxidation] which results in increased abundance of Malondialdehyde]], in HeLa Cells (PMID 38727079)
- ferrostatin-1 promotes the reaction [[cobaltous chloride results in increased abundance of Oxygen] inhibits the reaction [[erastin results in increased lipid oxidation] which results in increased abundance of Malondialdehyde]], in Cervix Uteri, Cell Line, Tumor (PMID 38727079)
- KDM4A protein affects the reaction [[cobaltous chloride results in decreased abundance of Oxygen] inhibits the reaction [[erastin results in increased lipid oxidation] which results in increased abundance of Malondialdehyde]], in HeLa Cells (PMID 38727079)
- KDM4A protein affects the reaction [[cobaltous chloride results in decreased abundance of Oxygen] inhibits the reaction [[erastin results in increased lipid oxidation] which results in increased abundance of Malondialdehyde]], in Cervix Uteri, Cell Line, Tumor (PMID 38727079)
- [Oxygen deficiency co-treated with Oxygen] results in increased lipid oxidation, in Chorionic Villi, Arteries (PMID 28157488)
- [Oxygen deficiency co-treated with Oxygen] results in increased lipid oxidation, in Trophoblasts, Cell Line, Transformed (PMID 34995009)
- [[Oxygen deficiency co-treated with Oxygen] results in increased lipid oxidation] which results in increased abundance of 4-hydroxy-2-nonenal, in Chorionic Villi, Arteries (PMID 28157488)
- [[Oxygen deficiency co-treated with Oxygen] results in increased lipid oxidation] which results in increased abundance of Malondialdehyde, in Trophoblasts, Cell Line, Transformed (PMID 34995009)
- PKF115-584 promotes the reaction [ALKBH5 protein promotes the reaction [[Oxygen deficiency co-treated with Oxygen] results in increased lipid oxidation]], in Trophoblasts, Cell Line, Transformed (PMID 34995009)
- PKF115-584 promotes the reaction [ALKBH5 protein promotes the reaction [[[Oxygen deficiency co-treated with Oxygen] results in increased lipid oxidation] which results in increased abundance of Malondialdehyde]], in Trophoblasts, Cell Line, Transformed (PMID 34995009)
- PPARG protein inhibits the reaction [[Oxygen deficiency co-treated with Oxygen] results in increased lipid oxidation], in Trophoblasts, Cell Line, Transformed (PMID 34995009)
- PPARG protein inhibits the reaction [[[Oxygen deficiency co-treated with Oxygen] results in increased lipid oxidation] which results in increased abundance of Malondialdehyde], in Trophoblasts, Cell Line, Transformed (PMID 34995009)
- Oxygen deficiency affects mitotic cell cycle process, in Kidney Tubules, Proximal, Cell Line, Transformed (PMID 35123992)
- Oxygen deficiency affects mitotic cell cycle process, in Embryonic Stem Cells, Cells, Cultured (PMID 38909692)
- [Oxygen deficiency affects mitotic cell cycle process] which results in decreased mitotic S phase, in Embryonic Stem Cells, Cells, Cultured (PMID 38909692)
- Oxygen results in increased myofibroblast differentiation, in Lung, Cell Line (PMID 23517783)
- Niclosamide inhibits the reaction [Oxygen deficiency affects NAD metabolic process], in Neurons, Cell Line, Transformed (PMID 36318118)
- Oxygen deficiency affects NAD metabolic process, in Neurons, Cell Line, Transformed (PMID 36318118)
- Cannabidiol promotes the reaction [[Oxygen co-treated with Ozone] results in increased necrotic cell death], in Pancreatic Ducts, Cell Line, Tumor (PMID 32992648)
- [Oxygen co-treated with Ozone] results in increased necrotic cell death, in Pancreatic Ducts, Cell Line, Tumor (PMID 32992648)
- ALCAM protein inhibits the reaction [[Oxygen deficiency co-treated with Oxygen] results in increased negative regulation of cell migration], in Trophoblasts, Cell Line, Transformed (PMID 34995009)
- ALKBH5 protein promotes the reaction [[Oxygen deficiency co-treated with Oxygen] results in increased negative regulation of cell migration], in Trophoblasts, Cell Line, Transformed (PMID 34995009)
- [Oxygen deficiency co-treated with Oxygen] results in increased negative regulation of cell migration, in Trophoblasts, Cell Line, Transformed (PMID 34995009)
- PKF115-584 promotes the reaction [ALKBH5 protein promotes the reaction [[Oxygen deficiency co-treated with Oxygen] results in increased negative regulation of cell migration]], in Trophoblasts, Cell Line, Transformed (PMID 34995009)
- PPARG protein inhibits the reaction [[Oxygen deficiency co-treated with Oxygen] results in increased negative regulation of cell migration], in Trophoblasts, Cell Line, Transformed (PMID 34995009)
- ALCAM protein inhibits the reaction [[Oxygen deficiency co-treated with Oxygen] results in increased negative regulation of cell population proliferation], in Trophoblasts, Cell Line, Transformed (PMID 34995009)
- ALKBH5 protein promotes the reaction [[Oxygen deficiency co-treated with Oxygen] results in increased negative regulation of cell population proliferation], in Trophoblasts, Cell Line, Transformed (PMID 34995009)
- [allyl sulfide co-treated with Oxygen deficiency] results in increased negative regulation of cell population proliferation, in Mammary Glands, Human, Cell Line, Tumor (PMID 28574600)
- [cyanoginosin LR co-treated with Oxygen deficiency] results in increased negative regulation of cell population proliferation, in Hep G2 Cells (PMID 22539157)
- [diallyl disulfide co-treated with Oxygen deficiency] results in increased negative regulation of cell population proliferation, in Mammary Glands, Human, Cell Line, Tumor (PMID 28574600)
- [diallyl trisulfide co-treated with Oxygen deficiency] results in increased negative regulation of cell population proliferation, in Mammary Glands, Human, Cell Line, Tumor (PMID 28574600)
- heclin inhibits the reaction [LINC01588 mRNA inhibits the reaction [Oxygen deficiency results in increased negative regulation of cell population proliferation]], in Myocytes, Cardiac, Cell Line (PMID 35258167)
- HIF1A protein inhibits the reaction [[Oxygen deficiency co-treated with sodium arsenite] results in increased negative regulation of cell population proliferation], in Liver, Hepatocytes, Cell Line, Tumor (PMID 27286880)
- HNRNPL promotes the reaction [LINC01588 mRNA inhibits the reaction [Oxygen deficiency results in increased negative regulation of cell population proliferation]], in Myocytes, Cardiac, Cell Line (PMID 35258167)
- LINC01588 mRNA inhibits the reaction [Oxygen deficiency results in increased negative regulation of cell population proliferation], in Myocytes, Cardiac, Cell Line (PMID 35258167)
- [NFE2L2 protein affects the susceptibility to Oxygen deficiency] which results in increased negative regulation of cell population proliferation, in Keratinocytes, Cell Line (PMID 29966676)
- NFE2L2 protein inhibits the reaction [[Oxygen deficiency co-treated with sodium arsenite] results in increased negative regulation of cell population proliferation], in Liver, Hepatocytes, Cell Line, Tumor (PMID 27286880)
- [Oxygen deficiency co-treated with Oxygen] results in increased negative regulation of cell population proliferation, in Trophoblasts, Cell Line, Transformed (PMID 34995009)
- [Oxygen deficiency co-treated with sodium arsenite] results in increased negative regulation of cell population proliferation, in Liver, Hepatocytes, Cell Line, Tumor (PMID 27286880)
- Oxygen deficiency inhibits the reaction [Aflatoxin B1 results in increased negative regulation of cell population proliferation], in Hep G2 Cells (PMID 33811995)
- Oxygen deficiency inhibits the reaction [Cyclophosphamide results in increased negative regulation of cell population proliferation], in Hep G2 Cells (PMID 33811995)
- Oxygen deficiency results in increased negative regulation of cell population proliferation, in Myocytes, Cardiac, Cell Line (PMID 35258167)
- PKF115-584 promotes the reaction [ALKBH5 protein promotes the reaction [[Oxygen deficiency co-treated with Oxygen] results in increased negative regulation of cell population proliferation]], in Trophoblasts, Cell Line, Transformed (PMID 34995009)
- PPARG protein inhibits the reaction [[Oxygen deficiency co-treated with Oxygen] results in increased negative regulation of cell population proliferation], in Trophoblasts, Cell Line, Transformed (PMID 34995009)
- [Oligomycins results in increased negative regulation of cellular respiration] which results in decreased metabolism of Oxygen, in Jurkat Cells (PMID 33070465)
- [Oligomycins results in increased negative regulation of cellular respiration] which results in decreased metabolism of Oxygen, in Lymph Nodes, Precursor Cells, B-Lymphoid, Cell Line, Tumor (PMID 33070465)
- [Oligomycins results in increased negative regulation of cellular respiration] which results in decreased metabolism of Oxygen, in Myeloid Progenitor Cells, Cell Line, Tumor (PMID 33070465)
- [Oligomycins results in increased negative regulation of cellular respiration] which results in decreased metabolism of Oxygen, in Precursor Cells, T-Lymphoid, Cell Line, Tumor (PMID 33070465)
- [Oligomycins results in increased negative regulation of cellular respiration] which results in decreased metabolism of Oxygen, in Plasma Cells, Cell Line, Tumor (PMID 33070465)
- [[Rotenone co-treated with Antimycin A] results in increased negative regulation of cellular respiration] which results in decreased metabolism of Oxygen, in Jurkat Cells (PMID 33070465)
- [[Rotenone co-treated with Antimycin A] results in increased negative regulation of cellular respiration] which results in decreased metabolism of Oxygen, in Lymph Nodes, Precursor Cells, B-Lymphoid, Cell Line, Tumor (PMID 33070465)
- [[Rotenone co-treated with Antimycin A] results in increased negative regulation of cellular respiration] which results in decreased metabolism of Oxygen, in Myeloid Progenitor Cells, Cell Line, Tumor (PMID 33070465)
- [[Rotenone co-treated with Antimycin A] results in increased negative regulation of cellular respiration] which results in decreased metabolism of Oxygen, in Precursor Cells, T-Lymphoid, Cell Line, Tumor (PMID 33070465)
- [[Rotenone co-treated with Antimycin A] results in increased negative regulation of cellular respiration] which results in decreased metabolism of Oxygen, in Plasma Cells, Cell Line, Tumor (PMID 33070465)
- HIF1A protein inhibits the reaction [[Oxygen deficiency co-treated with sodium arsenite] results in increased negative regulation of endothelial tube morphogenesis], in Microvessels, Endothelial Cells, Cell Line, Transformed (PMID 27286880)
- NFE2L2 protein inhibits the reaction [[Oxygen deficiency co-treated with sodium arsenite] results in increased negative regulation of endothelial tube morphogenesis], in Microvessels, Endothelial Cells, Cell Line, Transformed (PMID 27286880)
- [Oxygen deficiency co-treated with sodium arsenite] results in increased negative regulation of endothelial tube morphogenesis, in Microvessels, Endothelial Cells, Cell Line, Transformed (PMID 27286880)
- 2-(4-morpholinyl)-8-phenyl-4H-1-benzopyran-4-one promotes the reaction [Oxygen deficiency results in increased negative regulation of glutathione biosynthetic process], in Brain, Hippocampus, Neurons, Cell Line (PMID 38666302)
- Oxygen deficiency results in increased negative regulation of glutathione biosynthetic process, in Brain, Hippocampus, Neurons, Cell Line (PMID 38666302)
- voacangine inhibits the reaction [Oxygen deficiency results in increased negative regulation of glutathione biosynthetic process], in Brain, Hippocampus, Neurons, Cell Line (PMID 38666302)
- Oxygen deficiency affects the reaction [cupric oxide analog results in increased negative regulation of mitotic cell cycle], in Lung, Cell Line, Tumor (PMID 27270449)
- Oxygen deficiency affects the reaction [ferric oxide analog results in increased negative regulation of mitotic cell cycle], in Lung, Cell Line, Tumor (PMID 27270449)
- Oxygen deficiency results in increased negative regulation of phosphatidylinositol 3-kinase signaling, in Brain, Hippocampus, Neurons, Cell Line (PMID 38666302)
- voacangine inhibits the reaction [Oxygen deficiency results in increased negative regulation of phosphatidylinositol 3-kinase signaling], in Brain, Hippocampus, Neurons, Cell Line (PMID 38666302)
- Oxygen deficiency results in increased negative regulation of protein kinase B signaling, in Brain, Hippocampus, Neurons, Cell Line (PMID 38666302)
- voacangine inhibits the reaction [Oxygen deficiency results in increased negative regulation of protein kinase B signaling], in Brain, Hippocampus, Neurons, Cell Line (PMID 38666302)
- NOX4 protein inhibits the reaction [Oxygen deficiency results in increased negative regulation of reactive oxygen species biosynthetic process], in Hep G2 Cells (PMID 27286880)
- NOX4 protein inhibits the reaction [sodium arsenite promotes the reaction [Oxygen deficiency results in increased negative regulation of reactive oxygen species biosynthetic process]], in Hep G2 Cells (PMID 27286880)
- Oxygen deficiency results in increased negative regulation of reactive oxygen species biosynthetic process, in Hep G2 Cells (PMID 27286880)
- sodium arsenite promotes the reaction [Oxygen deficiency results in increased negative regulation of reactive oxygen species biosynthetic process], in Hep G2 Cells (PMID 27286880)
- ALKBH5 protein promotes the reaction [[Oxygen deficiency co-treated with Oxygen] results in increased negative regulation of superoxide dismutase activity], in Trophoblasts, Cell Line, Transformed (PMID 34995009)
- [Oxygen deficiency co-treated with Oxygen] results in increased negative regulation of superoxide dismutase activity, in Trophoblasts, Cell Line, Transformed (PMID 34995009)
- PKF115-584 promotes the reaction [ALKBH5 protein promotes the reaction [[Oxygen deficiency co-treated with Oxygen] results in increased negative regulation of superoxide dismutase activity]], in Trophoblasts, Cell Line, Transformed (PMID 34995009)
- PPARG protein inhibits the reaction [[Oxygen deficiency co-treated with Oxygen] results in increased negative regulation of superoxide dismutase activity], in Trophoblasts, Cell Line, Transformed (PMID 34995009)
- [Oxygen deficiency co-treated with Niclosamide] results in increased neuron differentiation, in Neurons, Cell Line, Transformed (PMID 36318118)
- [[Oxygen deficiency co-treated with Niclosamide] results in increased neuron differentiation] which results in increased neuron projection, in Neurons, Cell Line, Transformed (PMID 36318118)
- [Oxygen deficiency co-treated with Niclosamide] results in increased neuron projection, in Neurons, Cell Line, Transformed (PMID 36318118)
- Acetylcysteine inhibits the reaction [[Oxygen deficiency affects nitric oxide metabolic process] which results in increased abundance of Nitric Oxide], in Human Umbilical Vein Endothelial Cells (PMID 26906511)
- diphenyleneiodonium inhibits the reaction [[Oxygen deficiency affects nitric oxide metabolic process] which results in increased abundance of Nitric Oxide], in Human Umbilical Vein Endothelial Cells (PMID 26906511)
- Folic Acid inhibits the reaction [[Oxygen deficiency affects nitric oxide metabolic process] which results in increased abundance of Nitric Oxide], in Human Umbilical Vein Endothelial Cells (PMID 26906511)
- Oxygen deficiency affects nitric oxide metabolic process, in Human Umbilical Vein Endothelial Cells (PMID 26906511)
- [Oxygen deficiency affects nitric oxide metabolic process] which results in increased abundance of Nitric Oxide, in Human Umbilical Vein Endothelial Cells (PMID 26906511)
- U 0126 inhibits the reaction [[Oxygen deficiency affects nitric oxide metabolic process] which results in increased abundance of Nitric Oxide], in Human Umbilical Vein Endothelial Cells (PMID 26906511)
- [Chloramphenicol results in decreased oxidative phosphorylation] which results in decreased metabolism of Oxygen, in K562 Cells, Mitochondria (PMID 31915244)
- [Clarithromycin results in decreased oxidative phosphorylation] which results in decreased metabolism of Oxygen, in K562 Cells, Mitochondria (PMID 31915244)
- [Josamycin results in decreased oxidative phosphorylation] which results in decreased metabolism of Oxygen, in K562 Cells, Mitochondria (PMID 31915244)
- [Josamycin results in decreased oxidative phosphorylation] which results in decreased metabolism of Oxygen, in Human Umbilical Vein Endothelial Cells, Mitochondria (PMID 31915244)
- Oxygen deficiency results in increased palmitic acid biosynthetic process, in Prostate, Cell Line, Tumor (PMID 26087400)
- Oxygen deficiency affects positive regulation of angiogenesis, in Adipose Tissue (PMID 23466666)
- Resveratrol inhibits the reaction [Oxygen deficiency affects positive regulation of angiogenesis], in Adipose Tissue (PMID 23466666)
- ALCAM protein inhibits the reaction [[Oxygen deficiency co-treated with Oxygen] results in increased positive regulation of apoptotic process], in Trophoblasts, Cell Line, Transformed (PMID 34995009)
- ALKBH5 protein promotes the reaction [[Oxygen deficiency co-treated with Oxygen] results in increased positive regulation of apoptotic process], in Trophoblasts, Cell Line, Transformed (PMID 34995009)
- ginsenoside Rg1 inhibits the reaction [Oxygen deficiency results in increased positive regulation of apoptotic process], in Retinal Pigment Epithelium, Cell Line (PMID 24386346)
- heclin inhibits the reaction [LINC01588 mRNA inhibits the reaction [Oxygen deficiency results in increased positive regulation of apoptotic process]], in Myocytes, Cardiac, Cell Line (PMID 35258167)
- HNRNPL promotes the reaction [LINC01588 mRNA inhibits the reaction [Oxygen deficiency results in increased positive regulation of apoptotic process]], in Myocytes, Cardiac, Cell Line (PMID 35258167)
- LINC01588 mRNA inhibits the reaction [Oxygen deficiency results in increased positive regulation of apoptotic process], in Myocytes, Cardiac, Cell Line (PMID 35258167)
- [Oxygen deficiency co-treated with Oxygen] results in increased positive regulation of apoptotic process, in Trophoblasts, Cell Line, Transformed (PMID 34995009)
- Oxygen deficiency results in increased positive regulation of apoptotic process, in Retinal Pigment Epithelium, Cell Line (PMID 24386346)
- Oxygen deficiency results in increased positive regulation of apoptotic process, in Myocytes, Cardiac, Cell Line (PMID 35258167)
- PKF115-584 promotes the reaction [ALKBH5 protein promotes the reaction [[Oxygen deficiency co-treated with Oxygen] results in increased positive regulation of apoptotic process]], in Trophoblasts, Cell Line, Transformed (PMID 34995009)
- PPARG protein inhibits the reaction [[Oxygen deficiency co-treated with Oxygen] results in increased positive regulation of apoptotic process], in Trophoblasts, Cell Line, Transformed (PMID 34995009)
- [Curcumin analog co-treated with Sirolimus] inhibits the reaction [Oxygen deficiency results in increased positive regulation of blood vessel endothelial cell migration], in Human Umbilical Vein Endothelial Cells (PMID 20554536)
- [Curcumin analog co-treated with terpestacin] inhibits the reaction [Oxygen deficiency results in increased positive regulation of blood vessel endothelial cell migration], in Human Umbilical Vein Endothelial Cells (PMID 20554536)
- [Curcumin analog co-treated with Vorinostat] inhibits the reaction [Oxygen deficiency results in increased positive regulation of blood vessel endothelial cell migration], in Human Umbilical Vein Endothelial Cells (PMID 20554536)
- Oxygen deficiency results in increased positive regulation of blood vessel endothelial cell migration, in Human Umbilical Vein Endothelial Cells (PMID 20554536)
- [3,5-bis(2-fluorobenzylidene)piperidin-4-one co-treated with Oxygen deficiency] affects positive regulation of cell death, in MCF-7 Cells (PMID 23452621)
- [Curcumin co-treated with Oxygen deficiency] affects positive regulation of cell death, in MCF-7 Cells (PMID 23452621)
